Checkpoint inhibition‐induced adverse events
Mechanisms of checkpoint inhibition‐induced adverse events. P. Urwyler, et al. Clin Exp Immunol. 2020 May;200(2):141-154. PMC7160658, F2

Downstream signalling of programmed cell death 1 (PD‐1) and cytotoxic T lymphocyte antigen 4 (CTLA‐4) is mediated by signalling phosphatases. Engagement of the T cell receptor (TCR) with major histocompatibility complex (MHC) begins a cascade of intracellular signalling resulting in T cell activation. The TCR cannot signal intracellularly itself; this is accomplished instead by the adjacent CD3 chains containing immunoreceptor tyrosine‐based activation motifs (ITAMs). Following TCR engagement, the ITAM motifs are phosphorylated by Fyn and Lck kinases, resulting in ZAP‐70 recruitment. ZAP‐70 is then phosphorylated by Fyn and Lck, activating it, and allowing the continuation of the downstream signalling. PD‐1/programmed cell death ligand 1 (PD‐L1) binding suppresses this pathway through the actions of the phosphatase Src homology region 2‐containing protein tyrosine phosphatase 2 (SHP‐2), which dephosphorylates ZAP‐70 and PI3K, inhibiting the signalling cascade. CTLA‐4 exerts its actions similarly through SHP‐2, but also through PP2A, which dephosphorylates AKT, further inhibiting the pathway.
